An enzyme

## Reaction
acetyl-CoA + a 2-arylethylamine = CoA + an N-acetyl-2-arylethylamine

## Reactions in KEGG
Acetyl-CoA + Serotonin <=> CoA + N-Acetylserotonin (R02911)
Acetyl-CoA + 2-Arylethylamine <=> CoA + N-Acetyl-2-arylethylamine (R03760)

## Substrates
acetyl-CoA; 2-arylethylamine

## Products
CoA; N-acetyl-2-arylethylamine

## Pathways
Tryptophan metabolism (map00380)
Metabolic pathways (map01100)
Biosynthesis of secondary metabolites (map01110)

The enzyme described above: aralkylamine N-acetyltransferase
EC 2.3.1.87
Class: Transferases > Acyltransferases > Transferring groups other than aminoacyl groups
Systematic name: acetyl-CoA:2-arylethylamine N-acetyltransferase
Also called: serotonin acetyltransferase; serotonin acetylase; arylalkylamine N-acetyltransferase; serotonin N-acetyltransferase; AANAT; melatonin rhythm enzyme

## Comment
Narrow specificity towards 2-arylethylamines, including serotonin (5-hydroxytryptamine), tryptamine, 5-methoxytryptamine and phenylethylamine. This is the penultimate enzyme in the production of melatonin (5-methoxy-N-acetyltryptamine) and controls its synthesis (cf. EC 2.1.1.4, acetylserotonin O-methyltransferase). Differs from EC 2.3.1.5 arylamine N-acetyltransferase.

## Orthologs
arylalkylamine N-acetyltransferase (AANAT, K00669): human AANAT
aralkylamine N-acetyltransferase (SNAT, K22450): Arabidopsis AT1G26220, NSI

## History
EC 2.3.1.87 created 1986, modified 2005

## References
Voisin P et al. Arylamine N-acetyltransferase and arylalkylamine N-acetyltransferase in the mammalian pineal gland. J Biol Chem 259:10913-8 (1984) PMID:6469990
Ferry G et al. Substrate specificity and inhibition studies of human serotonin N-acetyltransferase. J Biol Chem 275:8794-805 (2000) PMID:10722724
Khalil EM and Cole PA. A potent inhibitor of the melatonin rhythm enzyme. J Am Chem Soc 120:6195-6196 (1998)
